GBA2, glucosidase, beta (bile acid) 2 (Homo sapiens)
====================================================

Lipid-related gene in the LIPID MAPS Proteome Database (LMP006630). Gene ID 57704. UniProt Q9HCG7.

Synonyms: NLGase; SPG46
Alternate names: non-lysosomal glucosylceramidase; glucosylceramidase 2; beta-glucocerebrosidase 2
Map Location: 9p13.3
EC Number: 3.2.1.45
Summary: This gene encodes a microsomal beta-glucosidase that catalyzes the hydrolysis of bile acid 3-O-glucosides as endogenous compounds. Studies to determine subcellular localization of this protein in the liver indicated that the enzyme was mainly enriched in the microsomal fraction where it appeared to be confined to the endoplasmic reticulum. This putative transmembrane protein is thought to play a role in carbohydrate transport and metabolism. [provided by RefSeq, Jul 2008]
Biophysicochemical Properties: Kinetic parameters: KM=1.7 uM for 3-beta-D-glucosido-lithocholic ; KM=6.2 uM for 3-beta-D-glucosido-chenodeoxycholic ; KM=210 uM for beta-D-glucoside ;
Catalytic Activity: D-glucosyl-N-acylsphingosine + H(2)O = D- glucose + N-acylsphingosine.
Disease: Spastic paraplegia 46, autosomal recessive (SPG46) [MIM
Enzyme Regulation: Enzymatic activity is dependent on membrane association and requires the presence of lipids.
Function: Non-lysosomal glucosylceramidase that catalyzes the conversion of glucosylceramide (GlcCer) to free glucose and ceramide. Involved in sphingomyelin generation and prevention of glycolipid accumulation. May also catalyze the hydrolysis of bile acid 3-O-glucosides, however, the relevance of such activity is unclear in vivo. Plays a role in central nevous system development. Required for proper formation of motor neuron axons.
Similarity: Belongs to the non-lysosomal glucosylceramidase family.
Subcellular Location: Endoplasmic reticulum membrane {ECO
Tissue Specificity: Widely expressed. Highly expressed in brain, heart, skeletal muscle, kidney and placenta and expressed at lower level in liver.
KEGG pathways: Metabolic pathways; Sphingolipid metabolism
Reactome pathways: Glycosphingolipid metabolism; Sphingolipid metabolism
GO function: beta-glucosidase activity (IDA); glucosylceramidase activity (IEA)
GO process: bile acid metabolic process (IDA); cell death (IEA); central nervous system neuron development (IMP); glucosylceramide catabolic process (IEA); glycoside catabolic process (IDA); glycosphingolipid metabolic process (TAS); small molecule metabolic process (TAS); sphingolipid metabolic process (TAS)
GO component: Golgi apparatus (IEA); integral component of membrane (IDA); plasma membrane (TAS); smooth endoplasmic reticulum (TAS)
Domains: Beta-glucosidase, GBA2 type; Beta-glucosidase, GBA2 type, N-terminal; Glucosylceramidase; Six-hairpin glycosidase-like